Automatic matches of the figure's words to Homo sapiens gene names (unchecked): JAK2, FGFR3, STAT3, NFKB1, NFKB2, REL, RELA, RELB

Caption: Activation of the cholinergic anti-inflammatory pathway inhibits pro-inflammatory release by macrophage. (1) During ischemia, hypoxia-activating factors are released by injured cells and cause activation of the nuclear factor (NF)-κB signaling pathway to induce pro-inflammatory cytokine release. Cardiac macrophages undergo phenotypic and metabolic reprogramming within a week of myocardial infarction (MI)—from high pro-inflammatory activity into a pro-reparative signature. (2) Acetylcholine released from the vagus nerve terminates in α7 nicotinic acetylcholine receptors (α7nAChR) expressed on macrophages, and these inhibit the release of pro-inflammatory cytokines.
Paper: Mediation of Cardiac Macrophage Activity via Auricular Vagal Nerve Stimulation Ameliorates Cardiac Ischemia/Reperfusion Injury. Chee Hooi Chung, et al. Front Neurosci. 2020;14:906. PMC7506070, F2
Pathway figure: Activation of the cholinergic anti-inflammatory pathway inhibits pro-inflammatory release by macrophage
